Text mining of the figure suggests these Homo sapiens genes: NLK, CER1, LRP6, LRP5, CTNNB1, SMAD4, SMAD3, SOX17, APC, SOST, BAMBI, SKP1, CUL1, RBX1, SIAH1, DAAM1, RHOA, ROCK2, INVS, UNK

Caption: KEGG pathway map (cin04310) of the WNT Signaling Pathway with DE genes indicated. WNT pathway indicating contigs encoding components of the Wnt pathway significantly DE during early WBR (P value < 0.05). DE color code indicates genes that are up (blue) or down (pink) regulated. Image was modified from http://www.genome.jp/dbget-bin/www_bget?pathway+cin04310. Green-colored boxes indicate genes previously identified in the C. intestinalis genome (KEGG Mapper [])
Paper: Uncovering the pathways underlying whole body regeneration in a chordate model, Botrylloides leachi using de novo transcriptome analysis. Lisa E Zondag, et al. BMC Genomics. 2016;17:114. PMC4755014, F5
Pathway figure: KEGG pathway map (cin04310) of the WNT Signaling Pathway with DE genes indicated
